MNXR159215: Transport of L-Kynurenine

Reaction: L-leucine [side 1] + L-kynurenine [side 2] = L-leucine [side 2] + L-kynurenine [side 1]
Mass and charge balanced. Transport between compartments.

The same reaction in each source database:
- BiGG LKYNRtr3 (Transport of L-Kynurenine): L-Leucine [extracellular] + L Kynurenine C10H12N2O3 [cytosol] = L-Leucine [cytosol] + L Kynurenine C10H12N2O3 [extracellular]
- VMH LKYNRtr3: L-leucine [cytosol] + L-kynurenine [extracellular] => L-kynurenine [cytosol] + L-leucine [extracellular]
